Possible Homo sapiens genes, matched automatically to the figure's text: STAT3, AR, EBP, SERPINA3, CEBPD, AKR1C1, TUBB3, CFB, TMC5, GBP2, AKR1C2, S100A7, LCN2, IFITM1, IFITM2, S100A8, IFITM3, S100A9
Possible Mus musculus genes, matched automatically to the figure's text: Stat3, Ar, Ebp, Cebpd, Tubb3, Cfb, Tmc5, Gbp2, Lcn2, Ifitm1, Ifitm2, S100a8, Ifitm3, S100a9

Caption: Functional interpretation of the IL-6 gene signature and its relationship to the three main downstream pathways of IL-6.Notes: The 17 genes are part of the Jak-STAT IL-6 downstream pathway. Members of the gene signature are represented by green boxes, and upstream pathway members are represented by white boxes.Abbreviations: IL-6, interleukin-6; MEK, MAPK/ERK kinase; MAPK, mitogen-activated protein kinase; PI3K, phosphatidyl-inositol-3-kinase; Akt, serine-threonine kinase; STAT3, signal transducer and activator of transcription 3; CEBPD, CCAAT/enhancer binding protein; MMP9, matrix metalloproteinase 9; TUBB3, β-tubulin isotype III; CFB, complement factor B; TMC-5, transmembrane channel-like protein 5; GBP2, guanylate binding protein 2; AKR, aldoketone reductase; LCN2, lipocalin 2; IFITM, interferon-inducible transmembrane protein.
Paper: Interleukin-6 is a potential therapeutic target in interleukin-6 dependent, estrogen receptor-α-positive breast cancer. Tineke Casneuf, et al. Breast Cancer (Dove Med Press). 2016;8:13-27. PMC4745841, F7
Pathway figure: Functional interpretation of the IL-6 gene signature and its relationship to the three main downstream pathways of IL-6.Notes: The 17 genes are part of the Jak-STAT IL-6 downstream pathway
